# Nicotinamide/nicotinic acid mononucleotide adenylyltransferase 3 (Nicotinamide mononucleotide adenylyltransferase 3, NMNAT3, UniProt Q96T66)

Organism: Homo sapiens
EC: 2.7.7.18; 2.7.7.1

## Function
Catalyzes the formation of NAD(+) from nicotinamide mononucleotide (NMN) and ATP. Can also use the deamidated form; nicotinic acid mononucleotide (NaMN) as substrate with the same efficiency. Can use triazofurin monophosphate (TrMP) as substrate. Can also use GTP and ITP as nucleotide donors. Also catalyzes the reverse reaction, i.e. the pyrophosphorolytic cleavage of NAD(+). For the pyrophosphorolytic activity, can use NAD (+), NADH, NAAD, nicotinic acid adenine dinucleotide phosphate (NHD), nicotinamide guanine dinucleotide (NGD) as substrates. Fails to cleave phosphorylated dinucleotides NADP(+), NADPH and NAADP(+). Protects against axonal degeneration following injury.

## Reactions catalysed
Nicotinic acid mononucleotide => NAD